Organism: Afipia carboxidovorans (strain ATCC 49405 / DSM 1227 / KCTC 32145 / OM5) (Oligotropha carboxidovorans)

Member: Phosphoenolpyruvate carboxykinase (ATP), gene pckA (OCAR_7573), UniProt B6JJT0, EC 4.1.1.49
  oxaloacetate + ATP = phosphoenolpyruvate + ADP + CO2 [RHEA:18617]
  Cofactors: Mn(2+)
  Location: Cytoplasm
  Evidence for the pathway: by sequence model
Member: Triosephosphate isomerase, gene tpiA (OCAR_6302), UniProt B6JFZ2, EC 5.3.1.1
  D-glyceraldehyde 3-phosphate = dihydroxyacetone phosphate [RHEA:18585]
  Location: Cytoplasm
  Evidence for the pathway: by sequence model

Pathway: gluconeogenesis (carbohydrate biosynthesis) in Afipia carboxidovorans (strain ATCC 49405 / DSM 1227 / KCTC 32145 / OM5) (Oligotropha carboxidovorans).
